Nicotinate D-ribonucleoside + Orthophosphate = Nicotinic acid + D-Ribose 1-phosphate ( Nicotinate and Nicotinamide metabolism )

Organism: Homo sapiens
Source: INOH (Pathway Commons 12) MI0029865

Steps:

Step 1. Transference
Reaction: Nicotinate D-ribonucleoside + Orthophosphate <=> D-Ribose 1-phosphate + Nicotinic acid
Takes place in: cell
Enzyme or catalyst: NP (PNP)
Where:
  Nicotinate D-ribonucleoside = D-ribosylnicotinic acid

Genes (1): PNP